MNXR96470: Cob(1)alamin-HBI transport via ABC system

Reaction: H(+) [side 1] + ADP [side 1] + Cob(I)alamin-HBI [side 1] + phosphate [side 1] = ATP [side 1] + Cob(I)alamin-HBI [side 2] + H2O [side 1]
Mass and charge balanced. Transport between compartments.

The same reaction in each source database:
- BiGG CBL1HBIabc: ADP C10H12N5O10P2 [cytosol] + H+ [cytosol] + Phosphate [cytosol] + Cob(I)alamin-HBI [cytosol] = ATP C10H12N5O13P3 [cytosol] + H2O H2O [cytosol] + Cob(I)alamin-HBI [extracellular]
- ModelSEED rxn10450 (Cob(1)alamin-HBI transport via ABC system; CBL1HBIabc): H2O [inside] + ATP [inside] + Cob(I)alamin-HBI [outside] = ADP [inside] + Phosphate [inside] + H+ [inside] + Cob(I)alamin-HBI [inside]
